Organism: Mus musculus
Source: UbiBrowser, known E3 ligase substrates

Substrates (1):
- Cd4 (CD4 antigen): PMID 22199232

E3 family: RING
E3 ubiquitin ligase: Marchf11 (membrane associated ring-CH-type finger 11)
